B3GNT7: pathway-derived functional interactions
Reactome functional interaction network. Organism: Homo sapiens.

- B3GNT7 acts on [catalysis] ACAN, FMOD, KERA, LUM, MUC1, MUC12, MUC13, MUC15, MUC16, MUC17, MUC19, MUC2, MUC20, MUC21, MUC3A, MUC3B, MUC4, MUC5AC, MUC5B, MUC6, MUC7, MUCL1, OGN, OMD, PRELP.